MNXR117426: S-adenosyl-L-methionine:23S rRNA (uridine2479-2'-O)-methyltransferase

Reaction: S-adenosyl-L-homocysteine (MNXM1102167) + a 2'-O-methyluridine2479 in 23S rRNA (MNXM14316) + H(+) (MNXM1) = a uridine2479 in 23S rRNA (MNXM13240) + S-adenosyl-L-methionine (MNXM1363767)
Mass and charge balanced.
EC numbers: 2.1.1.208 (23S rRNA (uridine(2479)-2'-O)-methyltransferase)

The same reaction in each source database:
- MetaCyc RXN-12227: S-adenosyl-L-methionine + a uridine2479 in 23S rRNA => S-adenosyl-L-homocysteine + a 2'-O-methyluridine2479 in 23S rRNA + H+
- ModelSEED rxn22634 (S-adenosyl-L-methionine:23S rRNA (uridine2479-2'-O)-methyltransferase; 23S rRNA (uridine2479-2'-O)-methyltransferase; AviRb; RXN-12227.c): S-Adenosyl-L-methionine + Uridine2479-in-23S-rRNA = S-Adenosyl-homocysteine + H+ + 2-O-methyluridine2479-in-23S-rRNA
